Protein: ATM (ATM serine/threonine kinase)
Organism: Homo sapiens
Source: PhosphoSitePlus regulatory sites
Protein type: DNA repair, damage; EC 2.7.11.1; KINASE; Kinase, protein; Protein kinase, Ser/Thr (non-receptor); Protein kinase, atypical; Tumor suppressor
UniProt: Q13315

Modified sites with a known effect (16):
- S85 phosphorylation: AKPNVSAsTQASRQK | domain TAN | function: molecular association, regulation; enzymatic activity, inhibited; protein conformation | process: cell cycle regulation; apoptosis, inhibited | protein binding: MRE11A (disrupted); NBS1 (disrupted) | PMID 27939942
- T86 phosphorylation: KPNVSAStQASRQKK | domain TAN | function: molecular association, regulation; enzymatic activity, inhibited; protein conformation | process: cell cycle regulation; apoptosis, inhibited | protein binding: MRE11A (disrupted); NBS1 (disrupted) | PMID 27939942
- S367 phosphorylation: DTRSLEIsQSYTTTQ | function: enzymatic activity, induced | PMID 21149446
- Y370 phosphorylation: SLEISQSyTTTQRES | function: enzymatic activity, induced | note: facilitates its activation upon IR treatment | PMID 25601159
- T372 phosphorylation: EISQSYTtTQRESSD | function: enzymatic activity, inhibited; protein conformation | process: cell cycle regulation; apoptosis, inhibited | PMID 27939942
- T373 phosphorylation: ISQSYTTtQRESSDY | function: enzymatic activity, inhibited; protein conformation | process: cell cycle regulation; apoptosis, inhibited | PMID 27939942
- S794 phosphorylation: LSNCTKKsPNKIASG | function: phosphorylation; enzymatic activity, induced | process: cell cycle regulation; apoptosis, induced | note: stimulates phosphorylation of S1981 | PMID 19151707
- S1270 phosphorylation: SHFDEVKsIANQIQE | function: protein degradation; ubiquitination | process: carcinogenesis, induced; cell growth, induced; apoptosis, inhibited; DNA repair, inhibited; transcription, altered | PMID 37075701
- S1403 phosphorylation: CHKTKLKsILEILSK | function: enzymatic activity, induced | process: cell cycle regulation | note: phosphorylation of S1403 is required for mitotic activation of ATM; required for the spindle checkpoint activation | PMID 22099307
- S1891 phosphorylation: TTPANLDsESEHFFR | process: carcinogenesis, inhibited | PMID 21765463
- S1981 phosphorylation: SLAFEEGsQSTTISS | function: activity, induced; protein stabilization; molecular association, regulation; enzymatic activity, inhibited; intracellular localization; phosphorylation; enzymatic activity, induced | process: cell cycle regulation; carcinogenesis, induced; apoptosis, altered; carcinogenesis, altered; carcinogenesis, inhibited; apoptosis, induced; transcription, altered; signaling pathway regulation; DNA repair, induced; autophagy, induced; cell growth, induced; chromatin organization, altered; apoptosis, inhibited; DNA repair, altered | protein binding: PKM (induced); p53 (induced); H2AX (induced); CDCA2 (disrupted); BUB1B (induced); ATM (induced); MDC1 (induced); NBS1 (induced); NKX3-1 (induced) | other binding: DNA (induced) | note: ATM signaling; induces TIF1B phosphorylation | PMID 12556884; 14695167; 15048089; 15173573; 15269203; 15964794; 16141325; 16478990; 17486112; 17940005; 18449195; 18560558; 18571408; 18987440; 19071136; 20026654; 20188555; 20372057; 20637859; 22099307; 23365634; 23708966; 23890999; 24876101; 25299772; 25355892; 25775545; 26586426; 27810895; 31980741; 32075772; 32203529; 33512436; 33857133; 34482636; 34545188; 34604061; 34676045; 35045984; 35353542; 35513056; 35798878; 36065181; 36273494; 36692427; 38316520; 38354228
- T1985 phosphorylation: EEGSQSTtISSLSEK | function: enzymatic activity, inhibited; protein conformation | process: cell cycle regulation; apoptosis, inhibited | PMID 27939942
- S1987 phosphorylation: GSQSTTIsSLSEKSK | function: enzymatic activity, inhibited; protein conformation | process: cell cycle regulation; apoptosis, inhibited | PMID 27939942
- S1988 phosphorylation: SQSTTISsLSEKSKE | function: enzymatic activity, inhibited; protein conformation | process: cell cycle regulation; apoptosis, inhibited | PMID 27939942
- S2996 phosphorylation: QECKRNLsDIDQSFN | function: enzymatic activity, induced | process: carcinogenesis, induced; DNA repair, induced | PMID 21149446; 33568520
- K3016 acetylation: VLMRLQEkLKGVEEG | function: enzymatic activity, induced | PMID 17923702
